Serotonin
Xenopus laevis, Comparative Toxicogenomics Database, MeSH D012701

Effects on cell and tissue processes:
- Serotonin results in increased pigmentation, in Tissues (PMID 26443706)
